bis(2-ethylhexyl)phthalate acylhydrolase
KEGG reaction R04202

[Equation]
Bis(2-ethylhexyl)phthalate + H2O <=> Mono-(2-ethylhexyl)phthalate + 2-Ethylhexan-1-ol

[Compounds]
  H2O (C00001, H2O)
  2-Ethylhexan-1-ol (C02498, C8H18O)
  Mono-(2-ethylhexyl)phthalate (C03343, C16H22O4)
  Bis(2-ethylhexyl)phthalate (C03690, C24H38O4)

[Substrate-product pairs]
  Mono-(2-ethylhexyl)phthalate / Bis(2-ethylhexyl)phthalate (RC00020)
  2-Ethylhexan-1-ol / Bis(2-ethylhexyl)phthalate (RC00041)

[Enzymes]
  bis(2-ethylhexyl)phthalate esterase (EC 3.1.1.60)

[Cross-references]
  RHEA: 15532
